LDS2 (SGD:S000005407)
Organism: Saccharomyces cerevisiae S288C
Type: Gene Ontology causal activity model

Annotated activities:
- LDS2 acts in ascospore wall assembly [PMID 23966878]
- LDS2 has no recorded molecular function [GO_REF:0000015]
Other statements:
- LDS2 (located in ascospore wall) [PMID 23966878]
- LDS2 (located in ascus lipid droplet) [PMID 23966878]
- LDS2 (located in cytoplasm) [PMID 14562095]
- LDS2 (located in lipid droplet) [PMID 24390141]
- LDS2 (located in prospore membrane) [PMID 23966878]